HGS: pathway-derived functional interactions
Reactome functional interaction network. Organism: Homo sapiens.

- HGS acts on [activation, same complex, shared input] EGF, EGFR, GRB2, HGF, MET.
- HGS acts on [activation] CDH1, CTNNB1, CXCL12, CXCR4, SOS1.
- HGS acts on [catalysis, same complex, shared input] RPS27A, UBA52, UBB, UBC.
- HGS is acted on by [activation, same complex, shared input] EPS15.
- HGS is acted on by [activation] ITCH, SRC.
- HGS is acted on by [catalysis] PTPN3.
- HGS is functionally linked, without direction, to [same complex, shared input] AAK1, ACTR2, ACTR3, AMPH, AP1G2, AP2A1, AP2A2, AP2B1, AP2M1, AP2S1, AREG, ARPC1A, ARPC2, ARPC3, ARPC4, ARPC5, BIN1, BTC, CBL, CHMP2A, CLTA, CLTB, CLTC, CLTCL1, CTTN, DNAJC6, DNM2, EPGN, EPN1, EPN2, EPS15L1, EREG, FCHO1, FCHO2, FNBP1, FNBP1L, GAK, GAPVD1, HBEGF, HIP1, HIP1R, HSPA8, ITSN1, NECAP1, OCRL, PACSIN2, PIK3C2A, RAB5A, REPS1, RHOBTB3, SGIP1, SH3GL2, SH3KBP1, SNX9, SPRY1, SPRY2, SYNJ1, SYNJ2, TGFA, TRIP10, WASL.
- HGS is functionally linked, without direction, to [same complex] STAM, STAM2, USP8.
- HGS is functionally linked, without direction, to [same reaction, shared input] TSG101.
- HGS is functionally linked, without direction, to [same reaction] ARR3, ARRB2, CHMP3, DNM1, RAB7A, ZFYVE28.
- HGS is functionally linked, without direction, to [shared input] MVB12A, MVB12B, UBAP1, VPS28, VPS37A, VPS37B, VPS37C, VPS37D.
- HGS is inhibited by (-) [inhibition] VPS4A, VPS4B.